Regulated entity: PTAFR
Type: protein
Organism: Homo sapiens
Identifier: P25105
Protein name: Platelet-activating factor receptor

Curated causal relations that act on it:
1. 2-O-acetyl-1-O-hexadecyl-sn-glycero-3-phosphocholine (small molecule) up-regulates the activity of PTAFR by chemical activation.
  Evidence (PMID 31160049; Homo sapiens, HEK-293A cell; Ligand-GPCR dataset): Here we systematically quantified ligand-induced interactions between 148 GPCRs and all 11 unique G alpha subunit C-termini. For each receptor, we probed chimeric G alpha subunit activation via a transforming growth factor-alpha (TGF alpha) shedding response in HEK293 cells lacking endogenous Gq/11- and G12/13- signaling.   We defined positive coupling if any member of the subfamily scored LogRAi ≥ -1 and negative coupling if all of the members scored LogRAi < -1 (Figure 3A-B). ROC analysis gives AUC = 0.78 (Figure S4A) when considering high-confidence known coupling data and suggested a threshold of LogRAi ≥ -1.0 for defining true couplings.   The score associated to this interaction has a LogRAi ≥ -1.0.
2. ginkgolide B (chemical) down-regulates PTAFR by chemical inhibition.
  Evidence (Other; Homo sapiens; Selleck)